(1S,4R)-1-Hydroxy-2-oxolimonene (cpd08734) in ModelSEED biochemistry

formula C10H16O2, charge 0, mass 168.0; SMILES C=C(C)[C@@H]1CC[C@](C)(O)C(=O)C1; InChIKey JEQLRDRDFLXSHY-SCZZXKLOSA-N

Synonyms: (1R,4S)-1-hydroxymenth-8-ene-2-one; (1S,4R)-1-Hydroxymenth-8-en-2-one; (1S,4R)-1-hydroxy-p-menth-8-en-2-one; (1S,4R)-1-hydroxylimonen-2-one; (2S,5R)-2-hydroxy-2-methyl-5-(prop-1-en-2-yl)cyclohexanone; (2S,5R)-2-hydroxy-5-isopropenyl-2-methylcyclohexanone

KEGG C11937; MetaCyc CPD-10057; ChEBI 38249

Formed in:
- Limonene-1,2-diol => 2 H+ + (1S,4R)-1-Hydroxy-2-oxolimonene (rxn04265, EC 1.1.1.297)
- NAD + (1R,2R,4S)-Limonene-1,2-diol <=> NADH + H+ + (1S,4R)-1-Hydroxy-2-oxolimonene (rxn15866, EC 1.1.1.297)
- 2,6-dichloroindophenol + Limonene-1,2-diol => (1S,4R)-1-Hydroxy-2-oxolimonene + Reduced 2,6-Dichlorophenolindophenol (rxn25552)
- NAD + Limonene-1,2-diol <=> NADH + H+ + (1S,4R)-1-Hydroxy-2-oxolimonene (rxn39709, EC 1.1.1.297)
- Limonene-1,2-diol + a mycofactocinone <=> (1S,4R)-1-Hydroxy-2-oxolimonene + a mycofactocinol (rxn60559)
Consumed in:
- NADPH + O2 + (1S,4R)-1-Hydroxy-2-oxolimonene => H2O + NADP + (3R)-3-Isopropenyl-6-oxoheptanoate (rxn04266, EC 1.14.13.105)
- NADPH + O2 + H+ + (1S,4R)-1-Hydroxy-2-oxolimonene => H2O + NADP + (3R,6R)-3-isopropenyl-4-hydroxy-hexano-6-lactone (rxn25557, EC 1.14.13.105)
- NADPH + O2 + H+ + (1S,4R)-1-Hydroxy-2-oxolimonene => H2O + NADP + (4R)-7-Hydroxy-4-isopropenyl-7-methyl-2-oxo-oxepanone (rxn39710)
- NADPH + O2 + H+ + (1S,4R)-1-Hydroxy-2-oxolimonene => H2O + NADP + (4R,7R)-7-hydroxy-4-isopropenyl-7-methyloxepan-2-one (rxn53494)